Reaction: (9Z,12Z,15Z,18Z,21Z)-tetracosapentaenoyl-CoA + H2O = (9Z,12Z,15Z,18Z,21Z)-tetracosapentaenoate + H(+) + CoA
Mass and charge balanced.
Compounds:
- (9Z,12Z,15Z,18Z,21Z)-tetracosapentaenoyl-CoA (MNXM1104016; chebi:74083), C45H68N7O17P3S, charge -4, SMILES CC/C=C\C/C=C\C/C=C\C/C=C\C/C=C\CCCCCCCC(=O)SCCNC(=O)CCNC(=O)[C@H](O)C(C)(C)COP(=O)([O-])OP(=O)([O-])OC[C@H]1O[C@@H](N2C=NC3=C2N=CN=C3N)[C@H](O)[C@@H]1OP(=O)([O-])[O-]
- H2O (WATER; mnx:WATER), H2O, charge 0, SMILES [H]O[H]
- (9Z,12Z,15Z,18Z,21Z)-tetracosapentaenoate (MNXM12997; chebi:77201), C24H37O2, charge -1, SMILES CC/C=C\C/C=C\C/C=C\C/C=C\C/C=C\CCCCCCCC(=O)[O-]
- H(+) (MNXM1; mnx:PROTON), H, charge 1, SMILES [H+]
- CoA (MNXM727276; chebi:57287), C21H32N7O16P3S, charge -4, SMILES CC(C)(COP(=O)([O-])OP(=O)([O-])OC[C@H]1O[C@@H](N2C=NC3=C2N=CN=C3N)[C@H](O)[C@@H]1OP(=O)([O-])[O-])[C@@H](O)C(=O)NCCC(=O)NCCS

The same reaction in each source database:
- BiGG: Coenzyme A + H+ + Tetracosapentaenoic acid, n-3 = H2O H2O + Tetracosapentaenoyl coenzyme A, n-3

Names: Palmitoyl Coenzyme A Hydrolase

Source identifiers: BiGG HMR_0370
MetaNetX MNXR158327
